A mathematical model

Component COMPUTE_CONCENTRATION_AND_VOLTAGE_DERIVATIVES
  values: Faraday = 96.5 coulomb per millimole, Temp = 310 kelvin, Rgas = 8.315 joule per mole kelvin, Acap = 0.0001534 cm2, Vmyo = 2.584e-05 uL, VJSR = 1.6e-07 uL, VNSR = 2.1e-06 uL, VSS = 1.2e-09 uL, Nai = 9.7983 mM, Ki = 125.559 mM, Cai = 8.60119e-05 mM, CaSS = 0.000142022 mM, CaJSR = 0.285224 mM, CaNSR = 0.285529 mM, V = -90.6576 mV, Ko = 4 mM, Nao = 138 mM, Cao = 2 mM
  RT_over_F = Rgas * Temp / Faraday
  C = Acap * 0.001
  a1 = C / (Vmyo * Faraday)
  a2 = C / (2 * VSS * Faraday)
  d(Nai)/dtime = (-(INa + INab + 3 * (INaCa + INaK) + IKv14_Na)) * a1
  d(Ki)/dtime = (-(IKr + IKs + IK1 + ICaK + i_Stim - 2 * INaK + IKv43 + IKv14_K)) * a1
  d(Cai)/dtime = beta_i * (Jxfer - Jup - Jtrpn - (ICab - 2 * INaCa + IpCa) * 0.5 * a1)
  d(CaSS)/dtime = beta_SS * (Jrel * VJSR / VSS - Jxfer * Vmyo / VSS - ICa * a2)
  d(CaJSR)/dtime = beta_JSR * (Jtr - Jrel)
  d(CaNSR)/dtime = Jup * Vmyo / VNSR - Jtr * VJSR / VNSR
  i_tot = INa + ICa + ICaK + IKr + IKs + IK1 + INaCa + INaK + Ito1 + IpCa + ICab + INab + i_Stim
  d(V)/dtime = -i_tot
Component I_stimulus
  values: stim_period = 1000 ms, stim_duration = 3 ms, stim_amplitude = -15 uA per uF, stim_offset = 0 ms
  past = floor(time / stim_period) * stim_period
  i_Stim = {stim_amplitude if time - past >= stim_offset and time - past <= stim_offset + stim_duration; otherwise 0}
Component COMPUTE_INTRACELLULAR_CALCIUM_FLUXES
  values: Kfb = 0.000168 mM, Nfb = 1.2, Krb = 3.29 mM, Nrb = 1, KSR = 1.2 mM, vmaxf = 7.48e-05 per ms, vmaxr = 0.000318 per ms, v1 = 1.8 per ms, tautr = 0.5747 ms, tauxfer = 26.7 ms
  fb = (Cai / Kfb)^Nfb
  rb = (CaNSR / Krb)^Nrb
  Jup = KSR * (vmaxf * fb - vmaxr * rb) / (1 + fb + rb)
  Jrel = v1 * (O1_RyR + O2_RyR) * (CaJSR - CaSS)
  Jtr = (CaNSR - CaJSR) / tautr
  Jxfer = (CaSS - Cai) / tauxfer
Component COMPUTE_Jtrpn_and_BUFFER_SCALE_FACTORS
  values: LTRPNtot = 0.07 mM, HTRPNtot = 0.14 mM, khtrpn_plus = 20 per mM per ms, khtrpn_minus = 6.6e-05 per ms, kltrpn_plus = 40 per mM per ms, kltrpn_minus = 0.04 per ms, CMDNtot = 0.05 mM, CSQNtot = 15 mM, EGTAtot = 0 mM, KmCMDN = 0.00238 mM, KmCSQN = 0.8 mM, KmEGTA = 0.00015 mM, LTRPNCa = 0.0804658, HTRPNCa = 0.977215
  dLTRPNCa = kltrpn_plus * Cai * (1 - LTRPNCa) - kltrpn_minus * LTRPNCa
  dHTRPNCa = khtrpn_plus * Cai * (1 - HTRPNCa) - khtrpn_minus * HTRPNCa
  d(LTRPNCa)/dtime = dLTRPNCa
  d(HTRPNCa)/dtime = dHTRPNCa
  Jtrpn = LTRPNtot * dLTRPNCa + HTRPNtot * dHTRPNCa
  beta_SS = 1 / (1 + CMDNtot * KmCMDN / (CaSS + KmCMDN)^2 + EGTAtot * KmEGTA / (CaSS + KmEGTA)^2)
  beta_JSR = 1 / (1 + CSQNtot * KmCSQN / (CaJSR + KmCSQN)^2)
  beta_i = 1 / (1 + CMDNtot * KmCMDN / (Cai + KmCMDN)^2 + EGTAtot * KmEGTA / (Cai + KmEGTA)^2)
Component COMPUTE_DERIVATIVES_OF_RyR_RECEPTOR_STATES
  values: kaplus = 0.01215 per uM4 per ms, kaminus = 0.576 per ms, kbplus = 0.00405 per uM3 per ms, kbminus = 1.93 per ms, kcplus = 0.1 per ms, kcminus = 0.0008 per ms, ncoop = 4, mcoop = 3, C1_RyR = 0.444804, O2_RyR = 3.97392e-09, C2_RyR = 0.554536, O1_RyR = 0.000660178
  dC1_RyR = (-kaplus) * (CaSS * 1000)^ncoop * C1_RyR + kaminus * O1_RyR
  dO2_RyR = kbplus * (CaSS * 1000)^mcoop * O1_RyR - kbminus * O2_RyR
  dC2_RyR = kcplus * O1_RyR - kcminus * C2_RyR
  dO1_RyR = -(dC1_RyR + dO2_RyR + dC2_RyR)
  d(C1_RyR)/dtime = dC1_RyR
  d(O2_RyR)/dtime = dO2_RyR
  d(C2_RyR)/dtime = dC2_RyR
  d(O1_RyR)/dtime = dO1_RyR
Component COMPUTE_DERIVATIVES_OF_LTYPE_CHANNEL_STATES
  values: fL = 0.3 per ms, gL = 4 per ms, bL = 2, aL = 2, C0 = 0.862193, C1 = 0.011414, C2 = 5.66633e-05, C3 = 1.25021e-07, C4 = 1.03443e-10, CCa0 = 0.119855, CCa1 = 0.00634679, CCa2 = 0.000126033, CCa3 = 1.11232e-06, CCa4 = 3.68132e-09, Open = 7.75798e-12, yCa = 0.999716
  alpha = 4 * 1.2 * 0.416 * exp(0.012 * (V - 35))
  beta = 4 * 0.45 * 0.049 * exp((-0.065) * (V - 22))
  alpha_prime = aL * alpha
  beta_prime = beta / bL
  gamma = 0.6 * 0.09233 * CaSS
  omega = 0.25 * 0.01
  C0_to_C1 = 4 * alpha
  C1_to_C2 = 3 * alpha
  C2_to_C3 = 2 * alpha
  C3_to_C4 = alpha
  CCa0_to_CCa1 = 4 * alpha_prime
  CCa1_to_CCa2 = 3 * alpha_prime
  CCa2_to_CCa3 = 2 * alpha_prime
  CCa3_to_CCa4 = alpha_prime
  C1_to_C0 = beta
  C2_to_C1 = 2 * beta
  C3_to_C2 = 3 * beta
  C4_to_C3 = 4 * beta
  CCa1_to_CCa0 = beta_prime
  CCa2_to_CCa1 = 2 * beta_prime
  CCa3_to_CCa2 = 3 * beta_prime
  CCa4_to_CCa3 = 4 * beta_prime
  C0_to_CCa0 = gamma
  C1_to_CCa1 = aL * C0_to_CCa0
  C2_to_CCa2 = aL * C1_to_CCa1
  C3_to_CCa3 = aL * C2_to_CCa2
  C4_to_CCa4 = aL * C3_to_CCa3
  CCa0_to_C0 = omega
  CCa1_to_C1 = CCa0_to_C0 / bL
  CCa2_to_C2 = CCa1_to_C1 / bL
  CCa3_to_C3 = CCa2_to_C2 / bL
  CCa4_to_C4 = CCa3_to_C3 / bL
  a1_C0 = (C0_to_C1 + C0_to_CCa0) * C0
  a2_C0 = C1_to_C0 * C1 + CCa0_to_C0 * CCa0
  d(C0)/dtime = a2_C0 - a1_C0
  a1_C1 = (C1_to_C0 + C1_to_C2 + C1_to_CCa1) * C1
  a2_C1 = C0_to_C1 * C0 + C2_to_C1 * C2 + CCa1_to_C1 * CCa1
  d(C1)/dtime = a2_C1 - a1_C1
  a1_C2 = (C2_to_C1 + C2_to_C3 + C2_to_CCa2) * C2
  a2_C2 = C1_to_C2 * C1 + C3_to_C2 * C3 + CCa2_to_C2 * CCa2
  d(C2)/dtime = a2_C2 - a1_C2
  a1_C3 = (C3_to_C2 + C3_to_C4 + C3_to_CCa3) * C3
  a2_C3 = C2_to_C3 * C2 + C4_to_C3 * C4 + CCa3_to_C3 * CCa3
  d(C3)/dtime = a2_C3 - a1_C3
  a1_C4 = (C4_to_C3 + fL + C4_to_CCa4) * C4
  a2_C4 = C3_to_C4 * C3 + gL * Open + CCa4_to_C4 * CCa4
  d(C4)/dtime = a2_C4 - a1_C4
  d(Open)/dtime = fL * C4 - gL * Open
  a1_Ca0 = (CCa0_to_CCa1 + CCa0_to_C0) * CCa0
  a2_Ca0 = CCa1_to_CCa0 * CCa1 + C0_to_CCa0 * C0
  d(CCa0)/dtime = a2_Ca0 - a1_Ca0
  a1_Ca1 = (CCa1_to_CCa0 + CCa1_to_CCa2 + CCa1_to_C1) * CCa1
  a2_Ca1 = CCa0_to_CCa1 * CCa0 + CCa2_to_CCa1 * CCa2 + C1_to_CCa1 * C1
  d(CCa1)/dtime = a2_Ca1 - a1_Ca1
  a1_Ca2 = (CCa2_to_CCa1 + CCa2_to_CCa3 + CCa2_to_C2) * CCa2
  a2_Ca2 = CCa1_to_CCa2 * CCa1 + CCa3_to_CCa2 * CCa3 + C2_to_CCa2 * C2
  d(CCa2)/dtime = a2_Ca2 - a1_Ca2
  a1_Ca3 = (CCa3_to_CCa2 + CCa3_to_CCa4 + CCa3_to_C3) * CCa3
  a2_Ca3 = CCa2_to_CCa3 * CCa2 + CCa4_to_CCa3 * CCa4 + C3_to_CCa3 * C3
  d(CCa3)/dtime = a2_Ca3 - a1_Ca3
  a1_Ca4 = (CCa4_to_CCa3 + CCa4_to_C4) * CCa4
  a2_Ca4 = CCa3_to_CCa4 * CCa3 + C4_to_CCa4 * C4
  d(CCa4)/dtime = a2_Ca4 - a1_Ca4
  a1_Cainf = 0.82
  yCa_inf = a1_Cainf / (1 + exp((V + 28.5) / 7.8)) + 1 - a1_Cainf
  tau_yCa = 1 / (0.00336336 / (0.5 + exp(V / (-5.539))) + 0.00779047 * exp(V / (-49.5104)))
  d(yCa)/dtime = (yCa_inf - yCa) / tau_yCa
Component COMPUTE_DERIVATIVES_OF_Kv4_3_CHANNEL_STATES
  values: C0Kv43 = 0.951372, C1Kv43 = 0.0266829, C2Kv43 = 0.000280638, C3Kv43 = 1.31184e-06, OKv43 = 2.29956e-09, CI0Kv43 = 0.0151303, CI1Kv43 = 0.00544296, CI2Kv43 = 0.000991837, CI3Kv43 = 9.51439e-05, OIKv43 = 2.74268e-06, alphaa0Kv43 = 0.543708 per ms, aaKv43 = 0.028983 per mV, betaa0Kv43 = 0.080185 per ms, baKv43 = 0.0468437 per mV, alphai0Kv43 = 0.0498424 per ms, aiKv43 = 0.000373016 per mV, betai0Kv43 = 0.000819482 per ms, biKv43 = 5.374e-08 per mV, f1Kv43 = 1.8936, f2Kv43 = 14.2246, f3Kv43 = 158.574, f4Kv43 = 142.937, b1Kv43 = 6.77348, b2Kv43 = 15.6213, b3Kv43 = 28.7533, b4Kv43 = 524.576
  alpha_act43 = alphaa0Kv43 * exp(aaKv43 * V)
  beta_act43 = betaa0Kv43 * exp((-baKv43) * V)
  alpha_inact43 = alphai0Kv43 * exp((-aiKv43) * V)
  beta_inact43 = betai0Kv43 * exp(biKv43 * V)
  C0Kv43_to_C1Kv43 = 4 * alpha_act43
  C1Kv43_to_C2Kv43 = 3 * alpha_act43
  C2Kv43_to_C3Kv43 = 2 * alpha_act43
  C3Kv43_to_OKv43 = alpha_act43
  CI0Kv43_to_CI1Kv43 = 4 * b1Kv43 * alpha_act43
  CI1Kv43_to_CI2Kv43 = 3 * b2Kv43 * alpha_act43 / b1Kv43
  CI2Kv43_to_CI3Kv43 = 2 * b3Kv43 * alpha_act43 / b2Kv43
  CI3Kv43_to_OIKv43 = b4Kv43 * alpha_act43 / b3Kv43
  C1Kv43_to_C0Kv43 = beta_act43
  C2Kv43_to_C1Kv43 = 2 * beta_act43
  C3Kv43_to_C2Kv43 = 3 * beta_act43
  OKv43_to_C3Kv43 = 4 * beta_act43
  CI1Kv43_to_CI0Kv43 = beta_act43 / f1Kv43
  CI2Kv43_to_CI1Kv43 = 2 * f1Kv43 * beta_act43 / f2Kv43
  CI3Kv43_to_CI2Kv43 = 3 * f2Kv43 * beta_act43 / f3Kv43
  OIKv43_to_CI3Kv43 = 4 * f3Kv43 * beta_act43 / f4Kv43
  C0Kv43_to_CI0Kv43 = beta_inact43
  C1Kv43_to_CI1Kv43 = f1Kv43 * beta_inact43
  C2Kv43_to_CI2Kv43 = f2Kv43 * beta_inact43
  C3Kv43_to_CI3Kv43 = f3Kv43 * beta_inact43
  OKv43_to_OIKv43 = f4Kv43 * beta_inact43
  CI0Kv43_to_C0Kv43 = alpha_inact43
  CI1Kv43_to_C1Kv43 = alpha_inact43 / b1Kv43
  CI2Kv43_to_C2Kv43 = alpha_inact43 / b2Kv43
  CI3Kv43_to_C3Kv43 = alpha_inact43 / b3Kv43
  OIKv43_to_OKv43 = alpha_inact43 / b4Kv43
  a1_C043 = (C0Kv43_to_C1Kv43 + C0Kv43_to_CI0Kv43) * C0Kv43
  a2_C043 = C1Kv43_to_C0Kv43 * C1Kv43 + CI0Kv43_to_C0Kv43 * CI0Kv43
  d(C0Kv43)/dtime = a2_C043 - a1_C043
  a1_C143 = (C1Kv43_to_C2Kv43 + C1Kv43_to_C0Kv43 + C1Kv43_to_CI1Kv43) * C1Kv43
  a2_C143 = C2Kv43_to_C1Kv43 * C2Kv43 + CI1Kv43_to_C1Kv43 * CI1Kv43 + C0Kv43_to_C1Kv43 * C0Kv43
  d(C1Kv43)/dtime = a2_C143 - a1_C143
  a1_C243 = (C2Kv43_to_C3Kv43 + C2Kv43_to_C1Kv43 + C2Kv43_to_CI2Kv43) * C2Kv43
  a2_C243 = C3Kv43_to_C2Kv43 * C3Kv43 + CI2Kv43_to_C2Kv43 * CI2Kv43 + C1Kv43_to_C2Kv43 * C1Kv43
  d(C2Kv43)/dtime = a2_C243 - a1_C243
  a1_C343 = (C3Kv43_to_OKv43 + C3Kv43_to_C2Kv43 + C3Kv43_to_CI3Kv43) * C3Kv43
  a2_C343 = OKv43_to_C3Kv43 * OKv43 + CI3Kv43_to_C3Kv43 * CI3Kv43 + C2Kv43_to_C3Kv43 * C2Kv43
  d(C3Kv43)/dtime = a2_C343 - a1_C343
  a1_O43 = (OKv43_to_C3Kv43 + OKv43_to_OIKv43) * OKv43
  a2_O43 = C3Kv43_to_OKv43 * C3Kv43 + OIKv43_to_OKv43 * OIKv43
  d(OKv43)/dtime = a2_O43 - a1_O43
  a1_I043 = (CI0Kv43_to_C0Kv43 + CI0Kv43_to_CI1Kv43) * CI0Kv43
  a2_I043 = C0Kv43_to_CI0Kv43 * C0Kv43 + CI1Kv43_to_CI0Kv43 * CI1Kv43
  d(CI0Kv43)/dtime = a2_I043 - a1_I043
  a1_I143 = (CI1Kv43_to_CI2Kv43 + CI1Kv43_to_C1Kv43 + CI1Kv43_to_CI0Kv43) * CI1Kv43
  a2_I143 = CI2Kv43_to_CI1Kv43 * CI2Kv43 + C1Kv43_to_CI1Kv43 * C1Kv43 + CI0Kv43_to_CI1Kv43 * CI0Kv43
  d(CI1Kv43)/dtime = a2_I143 - a1_I143
  a1_I243 = (CI2Kv43_to_CI3Kv43 + CI2Kv43_to_C2Kv43 + CI2Kv43_to_CI1Kv43) * CI2Kv43
  a2_I243 = CI3Kv43_to_CI2Kv43 * CI3Kv43 + C2Kv43_to_CI2Kv43 * C2Kv43 + CI1Kv43_to_CI2Kv43 * CI1Kv43
  d(CI2Kv43)/dtime = a2_I243 - a1_I243
  a1_I343 = (CI3Kv43_to_OIKv43 + CI3Kv43_to_C3Kv43 + CI3Kv43_to_CI2Kv43) * CI3Kv43
  a2_I343 = OIKv43_to_CI3Kv43 * OIKv43 + C3Kv43_to_CI3Kv43 * C3Kv43 + CI2Kv43_to_CI3Kv43 * CI2Kv43
  d(CI3Kv43)/dtime = a2_I343 - a1_I343
  a1_OI43 = (OIKv43_to_OKv43 + OIKv43_to_CI3Kv43) * OIKv43
  a2_OI43 = OKv43_to_OIKv43 * OKv43 + CI3Kv43_to_OIKv43 * CI3Kv43
  d(OIKv43)/dtime = a2_OI43 - a1_OI43
Component COMPUTE_DERIVATIVES_OF_Kv1_4_CHANNEL_STATES
  values: f1Kv14 = 0.524651, f2Kv14 = 17.5189, f3Kv14 = 938.588, f4Kv14 = 54749.2, b1Kv14 = 1.00948, b2Kv14 = 1.17101, b3Kv14 = 0.639028, b4Kv14 = 2.12035, alphaa0Kv14 = 1.84002 per ms, aaKv14 = 0.00768548 per mV, betaa0Kv14 = 0.0108175 per ms, baKv14 = 0.0779338 per mV, alphai0Kv14 = 0.00305768 per ms, betai0Kv14 = 2.44936e-06 per ms, C0Kv14 = 0.59771, C1Kv14 = 0.173099, C2Kv14 = 0.0188107, C3Kv14 = 0.00091607, OKv14 = 1.97554e-05, CI0Kv14 = 0.0353908, CI1Kv14 = 0.00542882, CI2Kv14 = 0.0228786, CI3Kv14 = 0.032338, OIKv14 = 0.113408
  alpha_act14 = alphaa0Kv14 * exp(aaKv14 * V)
  beta_act14 = betaa0Kv14 * exp((-baKv14) * V)
  alpha_inact14 = alphai0Kv14
  beta_inact14 = betai0Kv14
  C0Kv14_to_C1Kv14 = 4 * alpha_act14
  C1Kv14_to_C2Kv14 = 3 * alpha_act14
  C2Kv14_to_C3Kv14 = 2 * alpha_act14
  C3Kv14_to_OKv14 = alpha_act14
  CI0Kv14_to_CI1Kv14 = 4 * b1Kv14 * alpha_act14
  CI1Kv14_to_CI2Kv14 = 3 * b2Kv14 * alpha_act14 / b1Kv14
  CI2Kv14_to_CI3Kv14 = 2 * b3Kv14 * alpha_act14 / b2Kv14
  CI3Kv14_to_OIKv14 = b4Kv14 * alpha_act14 / b3Kv14
  C1Kv14_to_C0Kv14 = beta_act14
  C2Kv14_to_C1Kv14 = 2 * beta_act14
  C3Kv14_to_C2Kv14 = 3 * beta_act14
  OKv14_to_C3Kv14 = 4 * beta_act14
  CI1Kv14_to_CI0Kv14 = beta_act14 / f1Kv14
  CI2Kv14_to_CI1Kv14 = 2 * f1Kv14 * beta_act14 / f2Kv14
  CI3Kv14_to_CI2Kv14 = 3 * f2Kv14 * beta_act14 / f3Kv14
  OIKv14_to_CI3Kv14 = 4 * f3Kv14 * beta_act14 / f4Kv14
  C0Kv14_to_CI0Kv14 = beta_inact14
  C1Kv14_to_CI1Kv14 = f1Kv14 * beta_inact14
  C2Kv14_to_CI2Kv14 = f2Kv14 * beta_inact14
  C3Kv14_to_CI3Kv14 = f3Kv14 * beta_inact14
  OKv14_to_OIKv14 = f4Kv14 * beta_inact14
  CI0Kv14_to_C0Kv14 = alpha_inact14
  CI1Kv14_to_C1Kv14 = alpha_inact14 / b1Kv14
  CI2Kv14_to_C2Kv14 = alpha_inact14 / b2Kv14
  CI3Kv14_to_C3Kv14 = alpha_inact14 / b3Kv14
  OIKv14_to_OKv14 = alpha_inact14 / b4Kv14
  a1_C0 = (C0Kv14_to_C1Kv14 + C0Kv14_to_CI0Kv14) * C0Kv14
  a2_C0 = C1Kv14_to_C0Kv14 * C1Kv14 + CI0Kv14_to_C0Kv14 * CI0Kv14
  d(C0Kv14)/dtime = a2_C0 - a1_C0
  a1_C1 = (C1Kv14_to_C2Kv14 + C1Kv14_to_C0Kv14 + C1Kv14_to_CI1Kv14) * C1Kv14
  a2_C1 = C2Kv14_to_C1Kv14 * C2Kv14 + CI1Kv14_to_C1Kv14 * CI1Kv14 + C0Kv14_to_C1Kv14 * C0Kv14
  d(C1Kv14)/dtime = a2_C1 - a1_C1
  a1_C2 = (C2Kv14_to_C3Kv14 + C2Kv14_to_C1Kv14 + C2Kv14_to_CI2Kv14) * C2Kv14
  a2_C2 = C3Kv14_to_C2Kv14 * C3Kv14 + CI2Kv14_to_C2Kv14 * CI2Kv14 + C1Kv14_to_C2Kv14 * C1Kv14
  d(C2Kv14)/dtime = a2_C2 - a1_C2
  a1_C3 = (C3Kv14_to_OKv14 + C3Kv14_to_C2Kv14 + C3Kv14_to_CI3Kv14) * C3Kv14
  a2_C3 = OKv14_to_C3Kv14 * OKv14 + CI3Kv14_to_C3Kv14 * CI3Kv14 + C2Kv14_to_C3Kv14 * C2Kv14
  d(C3Kv14)/dtime = a2_C3 - a1_C3
  a1_O = (OKv14_to_C3Kv14 + OKv14_to_OIKv14) * OKv14
  a2_O = C3Kv14_to_OKv14 * C3Kv14 + OIKv14_to_OKv14 * OIKv14
  d(OKv14)/dtime = a2_O - a1_O
  a1_CI0 = (CI0Kv14_to_C0Kv14 + CI0Kv14_to_CI1Kv14) * CI0Kv14
  a2_CI0 = C0Kv14_to_CI0Kv14 * C0Kv14 + CI1Kv14_to_CI0Kv14 * CI1Kv14
  d(CI0Kv14)/dtime = a2_CI0 - a1_CI0
  a1_CI1 = (CI1Kv14_to_CI2Kv14 + CI1Kv14_to_C1Kv14 + CI1Kv14_to_CI0Kv14) * CI1Kv14
  a2_CI1 = CI2Kv14_to_CI1Kv14 * CI2Kv14 + C1Kv14_to_CI1Kv14 * C1Kv14 + CI0Kv14_to_CI1Kv14 * CI0Kv14
  d(CI1Kv14)/dtime = a2_CI1 - a1_CI1
  a1_CI2 = (CI2Kv14_to_CI3Kv14 + CI2Kv14_to_C2Kv14 + CI2Kv14_to_CI1Kv14) * CI2Kv14
  a2_CI2 = CI3Kv14_to_CI2Kv14 * CI3Kv14 + C2Kv14_to_CI2Kv14 * C2Kv14 + CI1Kv14_to_CI2Kv14 * CI1Kv14
  d(CI2Kv14)/dtime = a2_CI2 - a1_CI2
  a1_CI3 = (CI3Kv14_to_OIKv14 + CI3Kv14_to_C3Kv14 + CI3Kv14_to_CI2Kv14) * CI3Kv14
  a2_CI3 = OIKv14_to_CI3Kv14 * OIKv14 + C3Kv14_to_CI3Kv14 * C3Kv14 + CI2Kv14_to_CI3Kv14 * CI2Kv14
  d(CI3Kv14)/dtime = a2_CI3 - a1_CI3
  a1_OI = (OIKv14_to_OKv14 + OIKv14_to_CI3Kv14) * OIKv14
  a2_OI = OKv14_to_OIKv14 * OKv14 + CI3Kv14_to_OIKv14 * CI3Kv14
  d(OIKv14)/dtime = a2_OI - a1_OI
Component COMPUTE_REVERSAL_POTENTIALS
  ENa = RT_over_F * ln(Nao / Nai)
  EK = RT_over_F * ln(Ko / Ki)
  a1 = Ko + 0.01833 * Nao
  a2 = Ki + 0.01833 * Nai
  EKs = RT_over_F * ln(a1 / a2)
  ECa = 0.5 * RT_over_F * ln(Cao / Cai)
Component COMPUTE_INa_IKr_IKs_Ito1_IK1_INab_IKp
  values: GKr = 0.0186 mS per uF, GKs = 0.0035 mS per uF, GK1 = 0.125305 mS per uF, GNa = 56.32 mS per uF, GNab = 0.001 mS per uF, KvScale = 0.872, Kv43Frac = 0.889
  PKv14 = (1 - Kv43Frac) * KvScale * 4.2986e-07
  GKv43 = Kv43Frac * KvScale * 0.1
  INa = GNa * (na6 + na7) * (V - ENa)
  fKo = sqrt(Ko / 4)
  IKr = GKr * fKo * OHerg * (V - EK)
  IKs = GKs * (O1ks + O2ks) * (V - EK)
  IKv43 = GKv43 * OKv43 * (V - EK)
  VF_over_RT = V / RT_over_F
  VFsq_over_RT = 1000 * Faraday * VF_over_RT
  a1_K = Ki * exp(VF_over_RT) - Ko
  a2 = exp(VF_over_RT) - 1
  IKv14_K = PKv14 * OKv14 * VFsq_over_RT * a1_K / a2
  a1_Na = Nai * exp(VF_over_RT) - Nao
  IKv14_Na = 0.02 * PKv14 * OKv14 * VFsq_over_RT * a1_Na / a2
  IKv14 = IKv14_K + IKv14_Na
  Ito1 = IKv43 + IKv14
  K1_inf = 1 / (0.94 + exp(1.26 / RT_over_F * (V - EK)))
  IK1 = GK1 * sqrt(Ko / 1) * K1_inf * (V - EK)
  INab = GNab * (V - ENa)
Component COMPUTE_INaK_INaCa_ICab_IpCa
  values: kNaCa = 0.44 uA per uF, KmNa = 87.5 mM, KmCa = 1.38 mM, ksat = 0.2, eta = 0.35, INaKmax = 2.387 uA per uF, KmNai = 20 mM, KmKo = 1.5 mM, IpCamax = 0.05 uA per uF, KmpCa = 0.0005 mM, GCab = 7.684e-05 mS per uF
  ICab = GCab * (V - ECa)
  IpCa = IpCamax * Cai / (KmpCa + Cai)
  VF_over_RT = V / RT_over_F
  sigma = (exp(Nao / 67.3) - 1) / 7
  a1_Na = 1 + 0.1245 * exp((-0.1) * VF_over_RT)
  a2_Na = 0.0365 * sigma * exp((-1.33) * VF_over_RT)
  fNaK = 1 / (a1_Na + a2_Na)
  a1_K = Ko / (Ko + KmKo)
  a2_K = 1 + (KmNai / Nai)^1.5
  INaK = INaKmax * fNaK * a1_K / a2_K
  a1_ncx = exp(eta * VF_over_RT) * Nai^3 * Cao
  a2_ncx = exp((eta - 1) * VF_over_RT) * Nao^3 * Cai
  a3_ncx = 1 + ksat * exp((eta - 1) * VF_over_RT)
  a4_ncx = KmCa + Cao
  a5_ncx = (KmNa^3 + Nao^3) / 5000
  INaCa = kNaCa * (a1_ncx - a2_ncx) / (a4_ncx * a3_ncx * a5_ncx)
Component COMPUTE_ICa_ICaK
  values: ICahalf = -0.265 uA per uF, Pscale = 7
  PK = Pscale * 4.574e-07
  PCa = Pscale * 0.0002469
  VF_over_RT = V / RT_over_F
  VFsq_over_RT = 1000 * Faraday * VF_over_RT
  a1_Ca = 0.001 * exp(2 * VF_over_RT) - Cao * 0.341
  a2_Ca = exp(2 * VF_over_RT) - 1
  ICamax = PCa * 4 * VFsq_over_RT * a1_Ca / a2_Ca
  ICa = ICamax * yCa * Open
  Icabar = {0 if ICamax >= 0; otherwise ICamax}
  PKprime = PK / (1 + Icabar / ICahalf)
  a1_K = Ki * exp(VF_over_RT) - Ko
  a2_K = exp(VF_over_RT) - 1
  ICaK = PKprime * Open * yCa * VFsq_over_RT * a1_K / a2_K
Component INa
  values: na1 = 0.143758, na2 = 0.0417776, na3 = 0.0045529, na4 = 0.000220521, na5 = 4.00527e-06, na6 = 1.57443e-08, na7 = 2.85661e-09, na8 = 0.474995, na9 = 0.270721, na10 = 0.0578612, na11 = 0.00549629, na12 = 0.000195787, na13 = 0.000417679, TNa = 294.16 kelvin
  F_over_RT = 1 / RT_over_F
  KT_over_H = 1.381e-23 * TNa / 6.626e-31
  RTNa = Rgas * TNa
  RTNaF = Rgas * TNa / Faraday
  Temp_Scale = 1.38862
  alpha1 = Temp_Scale * KT_over_H * exp((-114007) / RTNa + 224.114 / Rgas + 0.286374 * V / RTNaF)
  beta1 = Temp_Scale * KT_over_H * exp((-272470) / RTNa + 708.146 / Rgas + (-2.28528) * V / RTNaF)
  gamma1 = Temp_Scale * KT_over_H * exp((-196337) / RTNa + 529.952 / Rgas + 2.78085 * V / RTNaF)
  Delta1 = Temp_Scale * KT_over_H * exp((-133690) / RTNa + 229.205 / Rgas + (-1.55804) * V / RTNaF)
  On = Temp_Scale * KT_over_H * exp((-62123.1) / RTNa + 39.295 / Rgas + 0.288816 * V / RTNaF)
  Of = Temp_Scale * KT_over_H * exp((-97657.8) / RTNa + 1.51 / Rgas + 0.0684862 * V / RTNaF)
  GammaGamma = Temp_Scale * KT_over_H * exp(116431 / RTNa + (-578.317) / Rgas + 0.764126 * V / RTNaF)
  DeltaDelta = Temp_Scale * KT_over_H * exp((-55700.7) / RTNa + (-130.639) / Rgas + (-3.64982) * V / RTNaF)
  epsilon = Temp_Scale * KT_over_H * exp((-85800.4) / RTNa + 70.078 / Rgas)
  omega_na = Temp_Scale * KT_over_H * exp((-121955) / RTNa + 225.175 / Rgas)
  rho = Temp_Scale * KT_over_H * exp((-147814) / RTNa + 338.915 / Rgas + 2.136 * V / RTNaF)
  mu = Temp_Scale * KT_over_H * exp((-121322) / RTNa + 193.265 / Rgas + (-1.7429) * V / RTNaF)
  Cn = Temp_Scale * KT_over_H * exp((-287913) / RTNa + 786.217 / Rgas)
  Cf = Temp_Scale * KT_over_H * exp((-59565.2) / RTNa + 0.00711 / Rgas)
  parameter_a = 1.40043
  k12 = 4 * alpha1
  k23 = 3 * alpha1
  k34 = 2 * alpha1
  k45 = alpha1
  k56 = gamma1
  k67 = epsilon
  k89 = k12 * parameter_a
  k910 = k23 * parameter_a
  k1011 = k34 * parameter_a
  k1112 = k45 * parameter_a
  k1213 = GammaGamma
  k57 = rho
  k21 = beta1
  k32 = 2 * beta1
  k43 = 3 * beta1
  k54 = 4 * beta1
  k65 = Delta1
  k76 = omega_na
  k98 = k21 / parameter_a
  k109 = k32 / parameter_a
  k1110 = k43 / parameter_a
  k1211 = k54 / parameter_a
  k1312 = DeltaDelta
  k75 = mu
  k81 = Cf
  k92 = k81 / parameter_a
  k103 = k92 / parameter_a
  k114 = k103 / parameter_a
  k125 = k114 / parameter_a
  k136 = Of
  k18 = Cn
  k29 = k18 * parameter_a
  k310 = k29 * parameter_a
  k411 = k310 * parameter_a
  k512 = k411 * parameter_a
  k613 = On
  d(na1)/dtime = (-(k18 + k12)) * na1 + k21 * na2 + k81 * na8
  d(na2)/dtime = k12 * na1 - (k21 + k23 + k29) * na2 + k32 * na3 + k92 * na9
  d(na3)/dtime = k23 * na2 - (k32 + k34 + k310) * na3 + k43 * na4 + k103 * na10
  d(na4)/dtime = k34 * na3 - (k43 + k45 + k411) * na4 + k54 * na5 + k114 * na11
  d(na5)/dtime = k45 * na4 - (k54 + k56 + k57 + k512) * na5 + k65 * na6 + k75 * na7 + k125 * na12
  d(na6)/dtime = k56 * na5 - (k65 + k67 + k613) * na6 + k76 * na7 + k136 * na13
  d(na7)/dtime = k57 * na5 + k67 * na6 - (k75 + k76) * na7
  d(na8)/dtime = k18 * na1 - (k81 + k89) * na8 + k98 * na9
  d(na9)/dtime = k29 * na2 + k89 * na8 - (k98 + k92 + k910) * na9 + k109 * na10
  d(na10)/dtime = k310 * na3 + k910 * na9 - (k1011 + k103 + k109) * na10 + k1110 * na11
  d(na11)/dtime = k411 * na4 + k1011 * na10 - (k1110 + k114 + k1112) * na11 + k1211 * na12
  d(na12)/dtime = k512 * na5 + k1112 * na11 - (k1211 + k125 + k1213) * na12 + k1312 * na13
  d(na13)/dtime = k613 * na6 + k1213 * na12 - (k1312 + k136) * na13
Component IKr
  values: T_Const_HERG = 5.32, A0_HERG = 0.0171476 per ms, B0_HERG = 0.0330461 per mV, A1_HERG = 0.0396933 per ms, B1_HERG = -0.0430605 per mV, A2_HERG = 0.0205745 per ms, B2_HERG = 0.0261741 per mV, A3_HERG = 0.00134367 per ms, B3_HERG = -0.0269139 per mV, A4_HERG = 0.106663 per ms, B4_HERG = 0.00568909 per mV, A5_HERG = 0.00646394 per ms, B5_HERG = -0.0453664 per mV, A6_HERG = 8.03937e-05 per ms, B6_HERG = 6.98089e-07 per mV, C1Herg = 0.996697, C2Herg = 0.000434088, C3Herg = 7.6341e-05, OHerg = 9.51179e-06, IHerg = 1.53335e-06
  C2H_to_C3H = T_Const_HERG * 0.0260836
  C3H_to_C2H = T_Const_HERG * 0.14833
  C1H_to_C2H = T_Const_HERG * A0_HERG * exp(B0_HERG * V)
  C2H_to_C1H = T_Const_HERG * A1_HERG * exp(B1_HERG * V)
  C3H_to_OH = T_Const_HERG * A2_HERG * exp(B2_HERG * V)
  OH_to_C3H = T_Const_HERG * A3_HERG * exp(B3_HERG * V)
  OH_to_IH = T_Const_HERG * A4_HERG * exp(B4_HERG * V)
  IH_to_OH = T_Const_HERG * A5_HERG * exp(B5_HERG * V)
  C3H_to_IH = T_Const_HERG * A6_HERG * exp(B6_HERG * V)
  IH_to_C3H = OH_to_C3H * IH_to_OH * C3H_to_IH / (C3H_to_OH * OH_to_IH)
  d(C1Herg)/dtime = C2H_to_C1H * C2Herg - C1H_to_C2H * C1Herg
  a1_C2 = C1H_to_C2H * C1Herg + C3H_to_C2H * C3Herg
  a2_C2 = (C2H_to_C1H + C2H_to_C3H) * C2Herg
  d(C2Herg)/dtime = a1_C2 - a2_C2
  a1_C3 = C2H_to_C3H * C2Herg + OH_to_C3H * OHerg + IH_to_C3H * IHerg
  a2_C3 = (C3H_to_IH + C3H_to_OH + C3H_to_C2H) * C3Herg
  d(C3Herg)/dtime = a1_C3 - a2_C3
  a1_O = C3H_to_OH * C3Herg + IH_to_OH * IHerg
  a2_O = (OH_to_C3H + OH_to_IH) * OHerg
  d(OHerg)/dtime = a1_O - a2_O
  a1_I = C3H_to_IH * C3Herg + OH_to_IH * OHerg
  a2_I = (IH_to_C3H + IH_to_OH) * IHerg
  d(IHerg)/dtime = a1_I - a2_I
Component IKs
  values: C0ks = 0.964561, C1ks = 0.0354261, O1ks = 2.49171e-07, O2ks = 1.29855e-05
  C0ks_C1ks = 0.00795601
  C1ks_O1ks = 0.0396672
  O1ks_O2ks = 0.00767254 * exp(0.0866295 * V)
  O1ks_C1ks = 0.00700807 * exp((-0.149998) * V)
  O2ks_O1ks = 0.00379738 * exp((-0.0142567) * V)
  C1ks_C0ks = 0.216256 * exp((-1.88912e-05) * V)
  d(C0ks)/dtime = (-C0ks_C1ks) * C0ks + C1ks_C0ks * C1ks
  d(C1ks)/dtime = C0ks_C1ks * C0ks - (C1ks_C0ks + C1ks_O1ks) * C1ks + O1ks_C1ks * O1ks
  d(O1ks)/dtime = C1ks_O1ks * C1ks - (O1ks_C1ks + O1ks_O2ks) * O1ks + O2ks_O1ks * O2ks
  d(O2ks)/dtime = O1ks_O2ks * O1ks - O2ks_O1ks * O2ks

This is A computational model of the human left-ventricular epicardial myocyte (CellML model, repository ComputationalPhysiology/gotran).

Publication: PMID 15345532

This CellML model runs in OpenCell and COR to reproduce the published results. The units have been checked and they are consistent.
ABSTRACT: A computational model of the human left-ventricular epicardial myocyte is presented. Models of each of the major ionic currents present in these cells are formulated and validated using experimental data obtained from studies of recombinant human ion channels and/or whole-cell recording from single myocytes isolated from human left-ventricular subepicardium. Continuous-time Markov chain models for the gating of the fast Na(+) current, transient outward current, rapid component of the delayed rectifier current, and the L-type calcium current are modified to represent human data at physiological temperature. A new model for the gating of the slow component of the delayed rectifier current is formulated and validated against experimental data. Properties of calcium handling and exchanger currents are altered to appropriately represent the dynamics of intracellular ion concentrations. The model is able to both reproduce and predict a wide range of behaviors observed experimentally including action potential morphology, ionic currents, intracellular calcium transients, frequency dependence of action-potential duration, Ca(2+)-frequency relations, and extrasystolic restitution/post-extrasystolic potentiation. The model therefore serves as a useful tool for investigating mechanisms of arrhythmia and consequences of drug-channel interactions in the human left-ventricular myocyte.
The original paper reference is cited below:
A computational model of the human left-ventricular epicardial myocyte, Vivek Iyer, Reza Mazhari and Raimond L. Winslow, 2004, Biophysical Journal, 87, 1507-1525. PubMed ID: 15345532